Automatic matches of the figure's words to Homo sapiens gene names (unchecked): FGF19, UCP1, MYOG, IRS1, TFAM, NRF1

Caption: Schematic of the beneficial effects of FGF19 on muscle atrophy, metabolic homeostasis and irisin secretion in skeletal muscle
Paper: FGF19 protects skeletal muscle against obesity‐induced muscle atrophy, metabolic derangement and abnormal irisin levels via the AMPK/SIRT‐1/PGC‐α pathway. Ai Guo, et al. J Cell Mol Med. 2021 Apr;25(7):3585-3600. PMC8034456, F8
Pathway figure: The beneficial effects of FGF19 on muscle atrophy, metabolic homeostasis and irisin secretion in skeletal muscle
